Pathway: XMP biosynthesis via salvage pathway
Organism: Toxoplasma gondii

Class: Purine metabolism

Sub-pathway: XMP from xanthine
Step 1 of 1: Hypoxanthine-guanine-xanthine phosphoribosyltransferase, gene HPRT, UniProt Q26997, EC 2.4.2.22, 2.4.2.8
  hypoxanthine + 5-phospho-alpha-D-ribose 1-diphosphate => IMP + diphosphate [RHEA:17973] PMID:10545171, PMID:11188695
  guanine + 5-phospho-alpha-D-ribose 1-diphosphate => GMP + diphosphate [RHEA:25424] PMID:10545171, PMID:11188695
  xanthine + 5-phospho-alpha-D-ribose 1-diphosphate => XMP + diphosphate [RHEA:10800] PMID:10545171, PMID:11188695
  Cofactors: Mg(2+)
  Location: Cytoplasm
  Function: Catalyzes the transfer of a ribosyl phosphate group from 5-phosphoribose 1-diphosphate to the N(9) of hypoxanthine, guanine or xanthine, leading to IMP, GMP and XMP, respectively. Plays a central role in the generation of purine nucleotides through the purine salvage pathway.
